Chorismate biosynthesis in Caldicellulosiruptor bescii (strain ATCC BAA-1888 / DSM 6725 / KCTC 15123 / Z-1320) (Anaerocellum thermophilum)

Class: Metabolic intermediate biosynthesis

Sub-pathway: chorismate from D-erythrose 4-phosphate and phosphoenolpyruvate
Step 3 of 7: 3-dehydroquinate dehydratase, gene aroQ (Athe_1698), UniProt B9MKD4, EC 4.2.1.10
  3-dehydroquinate = 3-dehydroshikimate + H2O [RHEA:21096]
  Evidence for the pathway: by sequence model
Step 4 of 7: Shikimate dehydrogenase (NADP(+)), gene aroE (Athe_1889), UniProt B9MKW9, EC 1.1.1.25
  shikimate + NADP(+) = 3-dehydroshikimate + NADPH + H(+) [RHEA:17737]
  Evidence for the pathway: by sequence model
Step 5 of 7: Shikimate kinase, gene aroK (Athe_1700), UniProt B9MKD6, EC 2.7.1.71
  shikimate + ATP = 3-phosphoshikimate + ADP + H(+) [RHEA:13121]
  Cofactors: Mg(2+)
  Location: Cytoplasm
  Function: Catalyzes the specific phosphorylation of the 3-hydroxyl group of shikimic acid using ATP as a cosubstrate.
  Evidence for the pathway: by sequence model
Step 6 of 7: 3-phosphoshikimate 1-carboxyvinyltransferase, gene aroA (Athe_0843), UniProt B9MQK4, EC 2.5.1.19
  3-phosphoshikimate + phosphoenolpyruvate => 5-O-(1-carboxyvinyl)-3-phosphoshikimate + phosphate [RHEA:21256]
  Location: Cytoplasm
  Function: Catalyzes the transfer of the enolpyruvyl moiety of phosphoenolpyruvate (PEP) to the 5-hydroxyl of shikimate-3-phosphate (S3P) to produce enolpyruvyl shikimate-3-phosphate and inorganic phosphate.
  Evidence for the pathway: by sequence model
Step 7 of 7: Chorismate synthase, gene aroC (Athe_1279), UniProt B9MRS5, EC 4.2.3.5
  5-O-(1-carboxyvinyl)-3-phosphoshikimate = chorismate + phosphate [RHEA:21020]
  Cofactors: FMNH2
  Evidence for the pathway: by sequence model
